Enzyme: FYN (FYN proto-oncogene, Src family tyrosine kinase)
Organism: Homo sapiens
Source: iPTMnet

Substrates (phosphorylation sites) (65):
- ACP1 (acid phosphatase 1): Y133 (HPRD); Y132 (HPRD); PMID 9038134, 17016520
- AGAP2 (ArfGAP with GTPase domain, ankyrin repeat and PH domain 2): Y682 (neXtProt); Y774 (neXtProt); Y1038 (SIGNOR); Y1130 (SIGNOR); PMID 16841086
- ARHGAP33 (Rho GTPase activating protein 33): Y406 (HPRD); Y406 (SIGNOR); PMID 16777849
- ARHGAP35 (Rho GTPase activating protein 35): Y1087 (neXtProt); Y1105 (neXtProt); PMID 11536198
- CAV1 (caveolin 1): Y14 (neXtProt); Y14 (SIGNOR); PMID 12921535
- CBL (Cbl proto-oncogene): Y731 (HPRD); Y731 (SIGNOR); PMID 10092522, 10799548, 11239464, 11994282, 15556646, 9890970
- CD244 (CD244 molecule): Y297 (UniProt); Y342 (UniProt); PMID 12458214
- CD28 (CD28 molecule): Y191 (RLIMS-P); PMID 7568038
- CD300LB (CD300 molecule like family member b): Y188 (UniProt); PMID 16920917
- CD5 (CD5 molecule): Y453 (HPRD); Y487 (HPRD); PMID 11298344, 15144186
- CD79A (CD79a molecule): Y199 (HPRD); Y161 (HPRD); PMID 9531288
- CD79B (CD79b molecule): Y196 (HPRD); Y207 (HPRD); Y103 (HPRD); Y92 (HPRD); PMID 9531288
- CDK5 (cyclin dependent kinase 5): Y15 (HPRD); Y15 (SIGNOR); Y15 (UniProt); PMID 12372285, 16497976, 18691976, 19413330, 19901323, 20068231, 14757045, 15689152
- CHN2 (chimerin 2): Y21 (SIGNOR); PMID 17560670
- CNN1 (calponin 1): Y182 (HPRD); Y261 (HPRD); PMID 15206927
- CNN3 (calponin 3): Y261 (HPRD); PMID 15206927
- CTLA4 (cytotoxic T-lymphocyte associated protein 4): Y201 (HPRD); Y201 (SIGNOR); Y218 (SIGNOR); PMID 9973379
- CTNNB1 (catenin beta 1): Y142 (HPRD); Y142 (UniProt); PMID 12640114
- CTNND1 (catenin delta 1): Y112 (neXtProt); Y112 (UniProt); PMID 11777936, 17194753
- DCC (DCC netrin 1 receptor): Y1420 (neXtProt); PMID 15557120
- DLG4 (discs large MAGUK scaffold protein 4): Y523 (SIGNOR); PMID 18721130
- DPYSL2 (dihydropyrimidinase like 2): Y32 (neXtProt); Y32 (UniProt); PMID 19652227
- FCGR2A (Fc gamma receptor IIa): Y280 (HPRD); Y287 (HPRD); Y303 (HPRD); PMID 8756631
- FYB1 (FYN binding protein 1): Y595 (HPRD); Y651 (HPRD); Y697 (HPRD); Y595 (SIGNOR); Y651 (SIGNOR); PMID 10570256
- FYN (FYN proto-oncogene, Src family tyrosine kinase): Y30 (HPRD); Y39 (HPRD); Y420 (HPRD); Y417 (HPRD); Y365 (HPRD); Y420 (neXtProt); Y420 (SIGNOR); PMID 9425276, 16497976, 1985196, 20058876, 20068231, 1722201, 22080863
- GRB10 (growth factor receptor bound protein 10): Y67 (HPRD); Y9 (HPRD); Y67 (SIGNOR); PMID 10871840
- GRIN2A (glutamate ionotropic receptor NMDA type subunit 2A): Y1325 (SIGNOR); PMID 19834457
- GRIN2B (glutamate ionotropic receptor NMDA type subunit 2B): Y1039 (HPRD); Y1070 (HPRD); Y1109 (HPRD); Y1252 (HPRD); Y1336 (HPRD); Y1474 (HPRD); Y932 (HPRD); Y1252 (neXtProt); Y1336 (neXtProt); Y1474 (neXtProt); Y1252 (SIGNOR); Y1336 (SIGNOR); Y1474 (SIGNOR); PMID 11024032, 11483655, 16190898, 18691323
- H3-3A (H3.3 histone A): S11 (SIGNOR); PMID 15537652
- IFITM3 (interferon induced transmembrane protein 3): Y20 (RLIMS-P); PMID 24627473
- IRS1 (insulin receptor substrate 1): Y1179 (neXtProt); Y896 (neXtProt); PMID 8631859
- ITCH (itchy E3 ubiquitin protein ligase): Y420 (UniProt); PMID 16387660
- ITPR1 (inositol 1,4,5-trisphosphate receptor type 1): Y353 (SIGNOR); PMID 14761954
- JUP (junction plakoglobin): Y133 (HPRD); Y550 (HPRD); PMID 14517306
- KIRREL1 (kirre like nephrin family adhesion molecule 1): Y572 (neXtProt); Y605 (neXtProt); Y622 (neXtProt); Y605 (SIGNOR); Y606 (SIGNOR); PMID 18258597
- LAT (linker for activation of T cells): Y200 (SIGNOR); Y220 (SIGNOR); PMID 16938345
- LMTK1 (lemur tail kinase 1): Y73 (neXtProt); Y93 (neXtProt); PMID 18691334
- MAG (myelin associated glycoprotein): Y620 (HPRD); PMID 7525550
- MAP2 (microtubule associated protein 2): Y67 (neXtProt); PMID 15536091
- MAPK14 (mitogen-activated protein kinase 14): Y323 (neXtProt); Y323 (SIGNOR); PMID 15735648
- MAPT (microtubule associated protein tau): Y18 (neXtProt); Y18 (RLIMS-P); Y18 (SIGNOR); Y18 (UniProt); PMID 14999081, 21794954
- MED28 (mediator complex subunit 28): Y64 (SIGNOR); PMID 16899217
- NMT1 (N-myristoyltransferase 1): Y180 (HPRD); PMID 11594778
- NPHS1 (NPHS1 adhesion molecule, nephrin): Y1193 (neXtProt); PMID 19179337
- PAG1 (phosphoprotein membrane anchor with glycosphingolipid microdomains 1): Y317 (UniProt); PMID 10790433
- PGD (phosphogluconate dehydrogenase): Y481 (SIGNOR); PMID 30824700
- PLCG2 (phospholipase C gamma 2): Y753 (HPRD); Y759 (HPRD); PMID 12181444, 15144186, 7682059, 16497976, 19901323
- PRKCD (protein kinase C delta): Y313 (neXtProt); Y334 (neXtProt); PMID 18387943
- PTK2 (protein tyrosine kinase 2): Y576 (neXtProt); PMID 16293639
- PTK2B (protein tyrosine kinase 2 beta): Y580 (UniProt); PMID 20028775
- PTPRF (protein tyrosine phosphatase receptor type F): Y1861 (HPRD); Y1852 (HPRD); PMID 12496362
- RPS6KA3 (ribosomal protein S6 kinase A3): Y529 (SIGNOR); PMID 18156174
- SCN5A (sodium voltage-gated channel alpha subunit 5): Y1495 (SIGNOR); PMID 15831816
- SHC1 (SHC adaptor protein 1): Y427 (HPRD); Y318 (HPRD); Y349 (SIGNOR); Y350 (SIGNOR); Y427 (SIGNOR); PMID 10482988, 10764799, 10816433, 10896916, 10921922, 11075717, 12237775, 16497976, 17016520, 17389395, 18452278, 18578522 and 10 more
- SKAP1 (src kinase associated phosphoprotein 1): Y271 (UniProt); PMID 19690332
- SLAMF1 (signaling lymphocytic activation molecule family member 1): Y281 (HPRD); Y307 (HPRD); Y327 (HPRD); Y281 (UniProt); Y307 (UniProt); Y327 (UniProt); PMID 11806999, 11689425
- SNCA (synuclein alpha): Y125 (HPRD); Y125 (neXtProt); Y125 (UniProt); PMID 11162638, 11744621, 12096713
- STK11 (serine/threonine kinase 11): Y261 (neXtProt); Y362 (neXtProt); PMID 20142099
- TGFB1I1 (transforming growth factor beta 1 induced transcript 1): Y60 (neXtProt); Y60 (UniProt); PMID 10838081
- TNK2 (tyrosine kinase non receptor 2): Y284 (HPRD); PMID 14506255, 17389395
- TOM1L1 (target of myb1 like 1 membrane trafficking protein): Y460 (HPRD); PMID 11711534
- TRPC4 (transient receptor potential cation channel subfamily C member 4): Y959 (UniProt); Y972 (UniProt); PMID 16144838
- TXK (TXK tyrosine kinase): Y420 (HPRD); Y420 (neXtProt); Y420 (UniProt); PMID 11353545, 12081135
- WAS (WASP actin nucleation promoting factor): Y291 (neXtProt); Y291 (UniProt); PMID 14707117, 12235133
- ZDHHC5 (zDHHC palmitoyltransferase 5): Y533 (UniProt); PMID 26334723
